Reactions and enzymes of one metabolic pathway
1. S-methyl-5-thio-alpha-D-ribose 1-phosphate = S-methyl-5-thio-D-ribulose 1-phosphate
   enzyme: S-methyl-5-thioribose-1-phosphate isomerase (EC 5.3.1.23) [Homo sapiens MRI1; Mus musculus Mri1; Saccharomyces cerevisiae S288C MRI1; Arabidopsis thaliana At2g05830; Bacillus subtilis subsp. subtilis str. 168 mtnA]
   note: natural substrates
   ids: KEGG R04420; MetaCyc 5.3.1.23-RXN; BRENDA BR230,BS1040
2. 5-(methylsulfanyl)-D-ribulose 1-phosphate = 5-(methylsulfanyl)-2,3-dioxopentyl phosphate + H2O
   enzyme: methylthioribulose 1-phosphate dehydratase (EC 4.2.1.109) [Homo sapiens APIP; Mus musculus Apip; Saccharomyces cerevisiae S288C MDE1; Arabidopsis thaliana At5g53850; Bacillus subtilis subsp. subtilis str. 168 mtnB]
   note: natural substrates
   ids: KEGG R07392; MetaCyc R145-RXN; BRENDA BR48756
3. L-glutamine + 4-(methylsulfanyl)-2-oxobutanoate = 2-oxoglutaramate + L-methionine
   enzyme: L-glutamine-4-(methylsulfanyl)-2-oxobutanoate aminotransferase (EC 2.6.1.117) [Bacillus subtilis subsp. subtilis str. 168 mtnE]; glutamine-pyruvate transaminase (EC 2.6.1.15); glutamine-phenylpyruvate transaminase (EC 2.6.1.64) [Homo sapiens KYAT1; Mus musculus Kyat1]
   note: natural substrates
   ids: MetaCyc RXN-15650; SABIO-RK 10353; BRENDA BR52923
4. 5-(methylsulfanyl)-2,3-dioxopentyl phosphate = 2-hydroxy-5-(methylsulfanyl)-3-oxopent-1-enyl phosphate
   enzyme: acireductone synthase (EC 3.1.3.77) [Homo sapiens ENOPH1; Mus musculus Enoph1; Saccharomyces cerevisiae S288C UTR4; Arabidopsis thaliana At5g53850]; ribulose-bisphosphate carboxylase (EC 4.1.1.39) [Arabidopsis thaliana rbcL]; phosphopyruvate hydratase (EC 4.2.1.11) [Homo sapiens ENO4, ENO1, ENO3, ENO2; Mus musculus Eno4, Eno1, Eno3, Eno2; Saccharomyces cerevisiae S288C ENO1, ENO2, ERR1, ERR2, ERR3; Escherichia coli K-12 eno; Arabidopsis thaliana ENO1, ENO2, ENO3; Bacillus subtilis subsp. subtilis str. 168 eno]; 2,3-diketo-5-methylthiopentyl-1-phosphate enolase (EC 5.3.2.5) [Bacillus subtilis subsp. subtilis str. 168 mtnW]
   note: the first step of two-step reaction (see R07395, R07393+R07394) in some species.; natural substrates
   ids: KEGG R07393; MetaCyc R82-RXN; BRENDA BR48754
5. 2-oxoglutaramate + H2O = 2-oxoglutarate + NH3
   enzyme: 2-oxoglutaramate amidase (EC 3.5.1.111) [Bacillus subtilis subsp. subtilis str. 168 mtnU]; omega-amidase (EC 3.5.1.3) [Homo sapiens NIT2; Mus musculus Nit2; Saccharomyces cerevisiae S288C NIT3; Escherichia coli K-12 yafV; Arabidopsis thaliana NLP3]; N-methyl-2-oxoglutaramate hydrolase (EC 3.5.1.36)
   note: natural substrates
   ids: KEGG R00269; MetaCyc RXN-13072; SABIO-RK 771; BRENDA BR50321
6. 2-hydroxy-5-(methylsulfanyl)-3-oxopent-1-enyl phosphate + H2O = 1,2-dihydroxy-5-(methylsulfanyl)pent-1-en-3-one + phosphate
   enzyme: acireductone synthase (EC 3.1.3.77) [Homo sapiens ENOPH1; Mus musculus Enoph1; Saccharomyces cerevisiae S288C UTR4; Arabidopsis thaliana At5g53850]; 2-hydroxy-3-keto-5-methylthiopentenyl-1-phosphate phosphatase (EC 3.1.3.87) [Bacillus subtilis subsp. subtilis str. 168 mtnX]
   note: the second step of two-step reaction (see R07395, R07393+R07394); natural substrates
   ids: KEGG R07394; MetaCyc R83-RXN; BRENDA BR48755
7. 1,2-dihydroxy-5-(methylsulfanyl)pent-1-en-3-one + O2 = 4-(methylsulfanyl)-2-oxobutanoate + formate
   enzyme: acireductone dioxygenase (Ni2+-requiring) (EC 1.13.11.53) [Homo sapiens ADI1; Mus musculus Adi1; Saccharomyces cerevisiae S288C ADI1; Arabidopsis thaliana ARD1, ARD2, ARD3, ARD4; Bacillus subtilis subsp. subtilis str. 168 mtnD]; acireductone dioxygenase [iron(II)-requiring] (EC 1.13.11.54) [Homo sapiens ADI1; Mus musculus Adi1; Saccharomyces cerevisiae S288C ADI1; Arabidopsis thaliana ARD1, ARD2, ARD3, ARD4; Bacillus subtilis subsp. subtilis str. 168 mtnD]
   note: natural substrates
   ids: KEGG R07364; MetaCyc R147-RXN; BRENDA BR48660
Gene names in square brackets are Swiss-Prot proteins with that EC number.

Pathway: S-methyl-5-thio-alpha-D-ribose 1-phosphate degradation I (MetaCyc pathway; reactions matched in BKMS-react)